FOXA3: pathway-derived functional interactions
Reactome functional interaction network. Organism: Homo sapiens.

FOXA3 is acted on by [expression control] RAD21.
FOXA3 is functionally linked, without direction, to [same reaction] CEBPA, CEBPB, CEBPD, CREB1, HNF1A, HNF4A, NFIA, NFIB, NFIC, NR3C1.